BPTF (Homo sapiens): relations recorded in Comparative Toxicogenomics Database
Gene-to-gene relations here were derived automatically, often by joining two papers through a shared chemical. They need not mean that one gene acts on the other.

BPTF has its expression controlled by FGF2 [PMID 37664457]; NOG [PMID 27188386].
BPTF has its state changed by AQP7 [PMID 11972053, 32406909]; AQP9 [PMID 11972053, 19341753, 32406909]; AS3MT [PMID 28537708, 32406909]; CTSL [PMID 23968587, 32406909]; GSTO1 [PMID 16930657, 32406909]; PNP [PMID 12928150, 19248796, 32406909]; SLCO1B1 [PMID 16479312, 32406909].
BPTF is affected by Delta(9)-tetrahydrocannabinol [PMID 16597638, 29691375]; FR900359 [PMID 37730182]; Selenium [PMID 19244175]; Silver [PMID 26551752]; Vitamin E [PMID 19244175]; acrolein [PMID 32699268]; all-trans-retinoic acid [PMID 15498508, 21934132]; alpha-pinene [PMID 32699268]; aristolochic acid A [PMID 33212167]; arsenite(3-) [PMID 32406909]; benzo[a]pyrene diol epoxide I [PMID 19150397, 20018196]; bisphenol A [PMID 31601247]; butanal [PMID 26079696]; cadmium atom [PMID 35301059]; caffeine [PMID 35688186]; cisplatin [PMID 27594783]; copper(II) sulfate [PMID 19549813]; coumarin [PMID 35688186]; crotonaldehyde [PMID 20471460]; cyclosporin A [PMID 25562108]; diuron [PMID 21551480, 25152437, 35967413]; dorsomorphin [PMID 27188386]; doxorubicin [PMID 29803840]; ethyl methanesulfonate [PMID 23649840]; hydralazine [PMID 17183730].
BPTF is affected by methylmercury chloride [PMID 28001369]; ozone [PMID 32699268]; paracetamol [PMID 21420995, 33387578]; phenylmercury acetate [PMID 26272509, 27188386]; quercetin [PMID 19729006, 35688186]; ribonucleotide; sarin [PMID 19522546]; tamibarotene [PMID 15498508]; testosterone enanthate [PMID 17440010]; theophylline [PMID 18951874]; trichostatin A [PMID 24935251, 26272509, 27188386]; valproic acid [PMID 17183730, 19136453, 21427059, 23179753, 24383497, 24935251 and 5 more]; volatile organic compound [PMID 32699268]; vorinostat [PMID 27188386].
BPTF is in a complex with G3BP1.